Glycogen metabolism in Oryctolagus cuniculus (Rabbit)

Class: Glycan biosynthesis

Member: Phosphorylase b kinase regulatory subunit alpha, skeletal muscle isoform, gene PHKA1, UniProt P18688
  Regulation: By phosphorylation of various serine residues and by calcium.
  Location: Cell membrane; Lipid-anchor; Cytoplasmic side
  Function: Phosphorylase b kinase catalyzes the phosphorylation of serine in certain substrates, including troponin I. The alpha chain may bind calmodulin.
Member: Phosphorylase b kinase regulatory subunit alpha, liver isoform, gene PHKA2, UniProt P46018
  Regulation: By phosphorylation of various serine residues and by calcium.
  Location: Cell membrane; Lipid-anchor; Cytoplasmic side
  Function: Phosphorylase b kinase catalyzes the phosphorylation of serine in certain substrates, including troponin I. The alpha chain may bind calmodulin.
Member: Phosphorylase b kinase regulatory subunit beta, gene PHKB, UniProt P12798
  Regulation: By phosphorylation of various serine residues.
  Location: Cell membrane; Lipid-anchor; Cytoplasmic side
  Function: Phosphorylase b kinase catalyzes the phosphorylation of serine in certain substrates, including troponin I. The beta chain acts as a regulatory unit and modulates the activity of the holoenzyme in response to phosphorylation.
